xylan degradation locus of Bifidobacterium animalis subsp. lactis (PUL0274)
============================================================

Experimentally studied polysaccharide utilization locus (dbCAN-PUL).
Substrate: xylan
Direction: degradation
Organism: Bifidobacterium animalis subsp. lactis
Genome: CP001515.1, 604574-622423
Loci: balac_0511-balac_0522
Evidence: RT-qPCR
PMID: 23663691
CAZyme families: CE20|CE20,GH43_10|CBM91,GH43_11|CBM91,GH43_12
Paper: Transcriptional analysis of oligosaccharide utilization by Bifidobacterium lactis Bl-04. 23663691, BMC Genomics. 2013 May 10;14:312. doi: 10.1186/1471-2164-14-312.

BACKGROUND: Probiotic bifidobacteria in combination with prebiotic carbohydrates have documented positive effects on human health regarding gastrointestinal disorders and improved immunity, however the selective routes of uptake remain unknown for most candidate prebiotics. The differential transcriptomes of Bifidobacterium animalis subsp. lactis Bl-04, induced by 11 potential prebiotic oligosaccharides were analyzed to identify the genetic loci involved in the uptake and catabolism of alpha- and beta-linked hexoses, and beta-xylosides. RESULTS: The overall transcriptome was modulated dependent on the type of glycoside (galactosides, glucosides or xylosides) utilized. Carbohydrate transporters of the major facilitator superfamily (induced by gentiobiose and beta-galacto-oligosaccharides (GOS)) and ATP-binding cassette (ABC) transporters (upregulated by cellobiose, GOS, isomaltose, maltotriose, melibiose, panose, raffinose, stachyose, xylobiose and beta-xylo-oligosaccharides) were differentially upregulated, together with glycoside hydrolases from families 1, 2, 13, 36, 42, 43 and 77. Sequence analysis of the identified solute-binding proteins that determine the specificity of ABC transporters revealed similarities in the breadth and selectivity of prebiotic utilization by bifidobacteria. CONCLUSION: This study identified the differential gene expression for utilization of potential prebiotics highlighting the extensive capabilities of Bifidobacterium lactis Bl-04 to utilize oligosaccharides. Results provide insights into the ability of this probiotic microbe to utilize indigestible carbohydrates in the human gastrointestinal tract.

Genes in order:

Balac_0511, 1-1353 (+): xylose isomerase
Balac_0512, 1758-3440 (+): CAZyme, GH43_12
Balac_0513, 3453-4457 (-): transcription factor, LacI,DBD-SUPERFAMILY + 0036955
Balac_0514, 4788-6065 (+): signal transduction protein, SBP_bac_1
Balac_0515, 6174-7232 (+): transporter, TC 3.A.1.1.7
Balac_0516, 7234-8103 (+): transporter, TC 3.A.1.1.18
Balac_0517, 8181-9806 (+): CAZyme, GH43_11 + CBM91
Balac_0518, 9912-11837 (+): CAZyme, CE20 + CE20
Balac_0519, 12074-13237 (+): esterase
Balac_0520, 13250-14809 (-): CAZyme, GH43_10 + CBM91
Balac_0521, 14899-16428 (-): xylulose kinase
Balac_0522, 16615-17850 (+): signal transduction protein, HTH_IclR